# Fur regulon

Organism: Shewanella sp MR-7
Source: RegPrecise 3
Regulator type: Transcription factor
Regulation mode: repressor (activator)
Size: 58 genes in 35 operons
Method: comparative genomics reconstruction; positions are relative to the first gene's start codon

Regulated operons:
- Shewmr7_2517. Site: GACTGATAATAATTTTCATTT at -71 (score 5.6). Genes: Shewmr7_2517: Hypothetical protein.
- Shewmr7_2074. Site: AAATGATATTGATTCTCGTTT at -32 (score 5.6). Genes: Shewmr7_2074: Two component transcriptional regulator, Winged helix family.
- COG3182-Sfri_2547. Site: TATTGATAACAATTCGCATTA at -65 (score 5.5). Genes: COG3182 (Shewmr7_1899): PepSY-associated TM helix domain-containing protein; Sfri_2547 (Shewmr7_1900): Conserved hypothetical protein.
- SO4423.1. Site: CAATAAAAATCGTTATCATTT at -98 (score 5.5). Genes: SO4423.1 (Shewmr7_3733): TonB-dependent ferric achromobactin receptor.
- Shewmr7_0635-Shewmr7_0634. Site: AAATAATAATTATTCTCATTT at -62 (score 6.2). Genes: Shewmr7_0635: TonB-dependent outer membrane receptor; Shewmr7_0634: Periplasmic thioredoxin-family protein.
- feoA-feoB. Site: AATTGAAAACTATTATCGTTA at -121 (score 5.4). Genes: feoA (Shewmr7_2573): Ferrous iron transport protein A; feoB (Shewmr7_2572): Ferrous iron transport protein B.
- pubA-pubB-pubC-putA-putB. Site: AAATGAGAATGGTTTGCATTT at -223 (score 5.9). Genes: pubA (Shewmr7_1520): Putrescine monooxygenase, PubA; pubB (Shewmr7_1519): N-hydroxyputrescine-succinyl CoA transferase, PubB; pubC (Shewmr7_1518): NTP-dependent putrebactin synthetase, PubC; putA (Shewmr7_1517): TonB-dependent ferric putrebactin siderophore receptor, PutA; putB (Shewmr7_1516): Ferric putrebactin reductase, PutB.
- bfr2-bfr1. Site: TAATGAGAATGCTTTTTATCT at -125 (score 5.4). Genes: bfr2 (Shewmr7_0982): Bacterioferritin subunit 2; bfr1 (Shewmr7_0983): Bacterioferritin subunit 1.
- Shewmr7_4014. Site: AAATAAAAACAATTCTTATTT at -68 (score 5.7). Genes: Shewmr7_4014: TonB-dependent siderophore receptor.
- Sfri_2008. Site: TGTTGATAACTATTCTCATTT at -59 (score 5.7). Genes: Sfri_2008 (Shewmr7_1972): Hypothetical protein.
- Shewmr7_0697-piuC. Site: AAATGATAATAATAATTGATT at -106 (score 4.8). Genes: Shewmr7_0697: TonB-dependent siderophore receptor; piuC (Shewmr7_0698): Iron-uptake factor PiuC.
- bfd. Site: ATTTGATAAGCGTTTTCATTT at -54 (score 5.3). Genes: bfd (Shewmr7_3448): Bacterioferritin-associated ferredoxin.
- Shewmr7_2846. Site: AGATGAAAATCATTATCATTC at -48 (score 5.8). Genes: Shewmr7_2846: TonB-dependent receptor.
- Shewmr7_2608. Site: GATTGAAAATGATTTTCACTG at -31 (score 4.9). Genes: Shewmr7_2608: Phosphomannomutase (EC 5.4.2.8) clustering with Aga operon.
- Sama_0590. Site: TAACGAGAATAATTCTTGTTT at -62 (score 5). Genes: Sama_0590 (Shewmr7_3399): TonB-dependent receptor.
- Shewmr7_1497. Site: AGTTGAGAATTATTCTCATCT at -66 (score 5.8). Genes: Shewmr7_1497: Hypothetical inner membrane protein.
- Shewmr7_3500. Site: AAATGATAATTATTTACATTA at -145 (score 5.7). Genes: Shewmr7_3500: TonB-dependent siderophore receptor.
- Shewmr4_0304. Site: AATTAAGAACGATTCTCGATT at -192 (score 5.1). Genes: Shewmr4_0304 (Shewmr7_3720): TonB-dependent siderophore receptor.
- ftn. Site: AAATGCAAATCATTTTTATCA at -132 (score 5.4). Genes: ftn (Shewmr7_0127): Ferritin, Ftn.
- Shewmr7_2458. Site: AAATGAGAATTATTGTCACCT at -98 (score 5.5). Genes: Shewmr7_2458: TonB-dependent siderophore receptor.
- Shewmr7_0988. Site: AAATGCAAATCGTTCTCAATA at -57 (score 5.6). Genes: Shewmr7_0988: TonB-dependent siderophore receptor.
- omcA. Site: TAATGAGATTTATTCTTATTT at -64 (score 5.7). Genes: omcA (Shewmr7_2577): Surface localized decaheme cytochrome c lipoprotein, OmcA.
- mtrD-mtrE-mtrF. Site: TAACGATAATAGTTTTCAATT at -326 (score 5.4). Genes: mtrD (Shewmr7_2574): Periplasmic decaheme cytochrome c, MtrD; mtrE (Shewmr7_2575): Outer membrane protein, MtrE; mtrF (Shewmr7_2576): Surface localized decaheme cytochrome c lipoprotein, MtrF.
- Shewmr7_4011. Site: TAATGAGAATTGTTATCATCT at -60 (score 6). Genes: Shewmr7_4011: Conserved hypothetical inner membrane protein.
- Shewmr7_3580-Shewmr7_3579-Shewmr7_3578. Site: TATTGCGAACTATTCTCACCA at -155 (score 4.8). Genes: Shewmr7_3580: Iron-regulated inner membrane protein; Shewmr7_3579: Iron-regulated inner membrane protein; Shewmr7_3578: Iron-regulated membrane protein.
- Shewmr7_1075-Shewmr7_1076-Shewmr7_1077. Site: TGTTGATAATAAATATCATTT at -181 (score 5.6). Genes: Shewmr7_1075: Inner membrane protein with PepSY TM helix; Shewmr7_1076: Putative exported protein; Shewmr7_1077: putative exported protein.
- Shewmr7_2171. Site: ATTTAAGAATAATTATCATTC at -47 (score 5.2). Genes: Shewmr7_2171: TonB-dependent receptor.
- viuA. Site: AAATGATATTGGTTATCATTT at -99 (score 6). Genes: viuA (Shewmr7_3798): TonB-dependent receptor.
- Shewmr7_1219-Shewmr7_1218-Shewmr7_1217. Site: AAATGATATTGTTTATCATTT at -177 (score 5.7). Genes: Shewmr7_1219: Conserved hypothetical protein; Shewmr7_1218: Iron-regulated membrane protein; Shewmr7_1217: Conserved hypothetical inner membrane protein.
- fbpA-fbpB-fbpC. Site: AACTGATAACTATTATCATTA at -76 (score 5.7). Genes: fbpA (Shewmr7_0606): ABC iron(III) transporter, periplasmic ligand-binding subunit, FbpA; fbpB (Shewmr7_0607): ABC iron(III) transporter, inner membrane subunit, FbpB; fbpC (Shewmr7_0608): ABC iron(III) transporter, ATPase subunit, FbpC.
- Sama_2655-Sama_2656-Sama_2657-Sama_2658. Site: TAATGATAATGATTTGCGTTG at -84 (score 4.9). Genes: Sama_2655 (Shewmr7_0955): Conserved hypothetical protein; Sama_2656 (Shewmr7_0956): FMN-binding domain protein; Sama_2657 (Shewmr7_0957): ApbE family protein, putative; Sama_2658 (Shewmr7_0958): Hypothetical protein.
- Shewmr7_1272. Site: AAATGATAATGATTATCACTT at -44 (score 6.1). Genes: Shewmr7_1272: Hypothetical inner membrane protein.
- Shewmr7_1248-yceI. Site: TTATGATAATGACTATTATTT at -59 (score 5). Genes: Shewmr7_1248: Cytochrome B561; yceI (Shewmr7_1249): Protein yceI precursor.
- Shewmr7_3936. Site: AAATCAAATCCATTCTCATTA at -27 (score 5.3). Genes: Shewmr7_3936: Hypothetical outer membrane protein.
- Shewmr7_1862. Site: AAATGCGAATAATTAGCAATT at -44 (score 5.6). Genes: Shewmr7_1862: Signalling protein with EAL domain.

Biological process: Iron homeostasis
Effector: Iron ion, (Fe2+)
Regulator family: FUR
Regulator locus tag: Shewmr7_1716
Regulog: Fur - Shewanellaceae
